Pathway figure: Incorporation of D-amino acids into peptidoglycan via racemase-dependent and racemase-independent pathways
Paper: Imaging Active Infection in vivo Using D-Amino Acid Derived PET Radiotracers. Kiel D. Neumann, et al. Sci Rep. 2017;7:7903. PMC5554133, F1

Caption: Incorporation of D-amino acids into peptidoglycan via racemase-dependent and racemase-independent pathways. The intracellular processing of D-alanine is contrasted with the perpiplasmic addition of D-methionine, which is “swapped” at the C-terminus of peptidoglycan, mediated by the transpeptidase domains of penicillin binding proteins (PBPs). D-Met may be incorporated into peptidoglycan muropeptides by exogenous administration or by physiologic production, with the latter associated with transition into the stationary phase and downregulation of peptidoglycan synthesis. The putative pathway of 11C retention following [11C] D-Met administration to infected animals is highlighted in red. GlcNAc = N-acetylglucosamine, MurNAc = N-acetyl- muramic acid, m-DAP = meso-diaminopimelic acid.
